Pathway: purine nucleotide biosynthesis
Organism: Histophilus somni (strain 129Pt) (Haemophilus somnus)

Class: Purine metabolism

Regulator: HTH-type transcriptional repressor PurR, gene purR (HS_1032), UniProt Q0I4B4
  Function: Is the main repressor of the genes involved in the de novo synthesis of purine nucleotides, regulating purB, purC, purEK, purF, purHD, purL, purMN and guaBA expression. PurR is allosterically activated to bind its cognate DNA by binding the purine corepressors, hypoxanthine or guanine, thereby effecting transcription repression.
